1-decyl-3-methylimidazolium bromide
Homo sapiens, Comparative Toxicogenomics Database, MeSH C000629248

1-decyl-3-methylimidazolium bromide results in increased expression of mRNA:
- CYP3A4, MIR122 (PMID 31702098)

1-decyl-3-methylimidazolium bromide results in increased expression of protein:
- CYP3A4 (PMID 31702098)

Effects on cell and tissue processes:
- 1-decyl-3-methylimidazolium bromide results in increased apoptotic process, in Hep G2 Cells (PMID 31702098)
- MIR122 affects the reaction [1-decyl-3-methylimidazolium bromide results in increased apoptotic process], in Hep G2 Cells (PMID 31702098)
- 1-decyl-3-methylimidazolium bromide results in decreased cellular metabolic process, in Hep G2 Cells (PMID 31702098)
